Pathway figure: Hippo and Hedgehog pathways mediated by identified ncRNAs
Paper: Noncoding RNA-Mediated Epigenetic Regulation in Hepatic Stellate Cells of Liver Fibrosis. Ruoyu Gao, et al. Noncoding RNA. 2024 Aug;10(4). PMC11357158, F3
Candidate Homo sapiens genes, from OCR of the figure and alias matching: PTCH1, MEG3, SAV1, MST1, SUFU, KIF7, FBXW7, LATS1, MOB1A, TEAD4, TEAD3, TEAD1, TEAD2, SMO, GRK2, NEAT1

Caption: Hippo and Hedgehog pathways mediated by identified ncRNAs. The Hippo pathway is activated by TAO kinase, which subsequently phosphorylates mammalian Ste20-like kinase 1/2 (MST1/2). Phosphorylated MST1/2 then phosphorylates scaffold proteins SAV1 and MOB1A/B, facilitating the recruitment and phosphorylation of the large tumor suppressor 1/2 (LATS1/2). Phosphorylated LATS1/2 facilitates the phosphorylation of transcriptional co-activators Yes-associated protein (YAP) and transcriptional co-activator with PDZ-binding motif (TAZ), leading to their cytoplasmic retention mediated by 14-3-3 and subsequent degradation. In the absence of Hippo pathway activation, the kinase cascades are not initiated, allowing YAP/TAZ co-activators to translocate into the nucleus and interact with the TEAD transcription factor family to modulate gene expression. In the absence of Hedgehog ligands, the twelve-pass transmembrane receptor Ptched (Ptch) is able to inhibit the activity of the seven-pass transmembrane receptor Smoothene (Smo). This inhibition of Smo leads to the inactivation of glioma-associated oncogene transcription factors (Glis) through the formation of a complex with suppressor of Fused (SuFu) and Kif7. This complex then promotes the phosphorylation of Glis by protein kinase (PKA), casein kinaseⅠɑ (CK1ɑ), and glycogen synthase kinase-3β (GSK3β), resulting in the repression of subsequent transcription. When the Hh protein binds to the Ptch receptor, it leads to a reduction in the inhibition of Smo, allowing for the phosphorylation of Smo by CK1 family kinase and GRK2. This phosphorylation event induces the release of Gli from the complex, enabling its translocation into the nucleus to regulate the expression of targeted genes. Additionally, the regulation of these pathways is influenced by ncRNAs, as depicted in this figure
